Organism: Xanthomonas euvesicatoria pv. vesicatoria (strain 85-10) (Xanthomonas campestris pv. vesicatoria)

Sub-pathway: D-alanine from L-alanine
Step 1 of 1: Alanine racemase, gene alr (XCV3808), UniProt Q3BNX4, EC 5.1.1.1
  L-alanine = D-alanine [RHEA:20249]
  Cofactors: pyridoxal 5'-phosphate
  Evidence for the pathway: by sequence model

Pathway: D-alanine biosynthesis (amino-acid biosynthesis) in Xanthomonas euvesicatoria pv. vesicatoria (strain 85-10) (Xanthomonas campestris pv. vesicatoria).
